MNXR170930: reaction in the MetaNetX namespace

Reaction: 2-hydroxydodecanoate + H2O2 = 2,3-dihydroxydodecanoate + H2O
Mass and charge balanced.
Compounds:
- 2-hydroxydodecanoate (MNXM35173; chebi:141772), C12H23O3, charge -1, SMILES CCCCCCCCCCC(O)C(=O)[O-]
- H2O2 (MNXM732620; chebi:16240), H2O2, charge 0, SMILES [H]OO[H]
- 2,3-dihydroxydodecanoate (MNXM746528; chebi:141780), C12H23O4, charge -1, SMILES CCCCCCCCCC(O)C(O)C(=O)[O-]
- H2O (WATER; mnx:WATER), H2O, charge 0, SMILES [H]O[H]

The same reaction in each source database:
- Rhea 57480: 2-hydroxydodecanoate + H2O2 = 2,3-dihydroxydodecanoate + H2O
